Pathway figure: Role of the PD-1 Pathway in the Immune Response
Paper: Role of the PD-1 Pathway in the Immune Response. Leonardo V. Riella, et al. Am J Transplant. ;12(10):2575-2587. PMC3784243, F2
Possible Homo sapiens genes, matched automatically to the figure's text: CD28, CD86, CTLA4, CD80, PDCD1, CD274, PDCD1LG2

Caption: Integration of both positive and negative costimulatory signals during and after initial T cell activation will determine the fate and intensity of the alloimmune response. The complexity of the costimulatory network is exemplified by the potential effects of B7-1 targeting (such as accomplished by CTLA-4-Ig) – while blockade of B7-1 decreases positive costimulatory signaling through CD28 (A), it may affect two inhibitory signaling pathways, preventing B7-1 engagement of CTLA-4 (B) and PD-L1 (C). Dashed line represent the still controversial issue of reverse signaling through PD-L1 or PD-L2.
